Kinetic measurements of one enzymatic reaction
Camellia sinensis: caffeine synthase (EC 2.1.1.160).
  forward direction; rate law Michaelis-Menten; pH 8.5; concentration(1,7-Dimethylxanthine) 0.0002 M, Km(S-Adenosyl-L-methionine) 2.1e-05 M, specific enz. activity 5.7e-06 katal g^-1
  forward direction; rate law Michaelis-Menten; pH 8.5; concentration(S-Adenosyl-L-methionine) 5e-05 M, Km(1,7-Dimethylxanthine) 2.4e-05 M
Coffea arabica: theobromine synthase (EC 2.1.1.159).
  forward direction; rate law Michaelis-Menten; recombinant; pH 8, 27 °C; Km(1,7-Dimethylxanthine) 0.000738 ± 5.1e-05 M, concentration(1,7-Dimethylxanthine) 1e-06 to 0.0005 M, Vmax 6.667e-05 mol s^-1 mol^-1, concentration(S-Adenosyl-L-methionine) 5e-05 M, concentration(unknown compound) 0.2 mg/ml
  forward direction; rate law Michaelis-Menten; recombinant; pH 8, 27 °C; concentration(S-Adenosyl-L-methionine) 5e-05 M, concentration(1,7-Dimethylxanthine) 1e-06 to 0.0005 M, Km(1,7-Dimethylxanthine) 0.000458 ± 3.6e-05 M, concentration(unknown compound) 0.2 mg/ml
Coffea arabica: caffeine synthase (EC 2.1.1.160).
  forward direction; rate law Michaelis-Menten; recombinant; pH 8.5; Km(1,7-Dimethylxanthine) 3.08e-05 M, concentration(S-Adenosyl-L-methionine) 5e-05 M
  forward direction; rate law Michaelis-Menten; recombinant; pH 8, 27 °C; concentration(1,7-Dimethylxanthine) 1e-06 to 0.0005 M, Km(1,7-Dimethylxanthine) 0.000973 ± 8.8e-05 M, Vmax 0.001017 mol s^-1 mol^-1, concentration(S-Adenosyl-L-methionine) 5e-05 M, concentration(unknown compound) 0.2 mg/ml

Reaction: S-Adenosyl-L-methionine + 1,7-Dimethylxanthine <-> S-Adenosyl-L-homocysteine + Caffeine (SABIO-RK)